# microRNA 612
KEGG ortholog K17161
Symbol: MIR612

## Functional classification
KEGG Orthology (KO) > Brite Hierarchies > Protein families: signaling and cellular processes > Exosome
KEGG Orthology (KO) > Brite Hierarchies > RNA family > Non-coding RNAs
Exosome > Exosomal RNA > Exosomal RNA of ovarian cancer cells
Non-coding RNAs > Small non-coding RNA > Micro RNA

## Genes in model organisms
Homo sapiens (human): MIR612

## References
Tao ZH et al. miR-612 suppresses the invasive-metastatic cascade in hepatocellular carcinoma. J Exp Med 210:789-803 (2013) PMID:23478189
